Organism: Homo sapiens

Regulation collected from pathway and interaction resources:
- Binding partners, no direction known: [this gene product] [DIP, HINT, IntAct; PMID 18840687, 19581598]

Intercellular roles and location: cell surface, extracellular, plasma membrane, plasma membrane transmembrane, receptor, transmembrane

Target: OR1D2
Identifier: P34982
Protein name: Olfactory receptor 1D2